Compound: 5-(6-Hydroxypyridin-3-yl)-1-methyl-3,4-dihydro-2H-pyrrol-1-ium
KEGG compound C23137
Also called: 6-Hydroxy-N-methylmyosmine

Properties
* Formula: C10H13N2O
* Exact mass: 177.1028
* Mol weight: 177.22

Pathways
* Nicotinate and nicotinamide metabolism (map00760)
* Metabolic pathways (map01100)
* Microbial metabolism in diverse environments (map01120)

Modules
* Nicotine degradation, pyridine pathway, nicotine => 2,6-dihydroxypyridine/succinate semialdehyde (M00810)

Cross-references
* PubChem: 528318780
